Reaction: 1,3-beta-D-Glucan(n+1) + H2O <=> 1,3-beta-D-Glucan(n) + alpha-D-Glucose
KEGG reaction R06078

Equation:
1,3-beta-D-Glucan(n+1) + H2O <=> 1,3-beta-D-Glucan(n) + alpha-D-Glucose

Compounds:
- H2O (C00001, H2O)
- alpha-D-Glucose (C00267, C6H12O6)

Enzymes:
- glucan 1,3-beta-glucosidase (EC 3.2.1.58)

Comment:
- Same as: R03115
